Pathway: S-adenosylmethioninamine biosynthesis
Organism: Chromohalobacter israelensis (strain ATCC BAA-138 / DSM 3043 / CIP 106854 / NCIMB 13768 / 1H11) (Chromohalobacter salexigens)

Class: Amine and polyamine biosynthesis

Sub-pathway: S-adenosylmethioninamine from S-adenosyl-L-methionine
Step 1 of 1: S-adenosylmethionine decarboxylase proenzyme, gene speD (Csal_0913), UniProt Q1QZ38, EC 4.1.1.50
  S-adenosyl-L-methionine + H(+) = S-adenosyl 3-(methylsulfanyl)propylamine + CO2 [RHEA:15981]
  Cofactors: pyruvate
  Evidence for the pathway: by sequence model
